PD1-dependent inhibitory mechanisms
Molecular mechanisms of programmed cell death-1 dependent T cell suppression: relevance for immunotherapy. Miren Zuazo, et al. Ann Transl Med. 2017 Oct;5(19):385. PMC5653513, Figure 2

PD1-dependent inhibitory mechanisms. (A) The figure represents PD1-dependent proximal inhibitory mechanisms, which depend on the recruitment of SHP1 and SHP2 phosphatases. These phosphatases inhibit ZAP70 and PI3K activities (blue arrows). Consequently, downstream intracellular pathways are also terminated, as exemplified in the figure with, AKT, ERK and PKCƟ. (B) Indirect inhibitory mechanisms over TCR signaling and T cell proliferation are shown trigged by the regulation of CK2 expression. The PI3K-dependent signaling pathway activates CDK2 and inhibits SMAD3-depending gene expression as shown. Briefly, PIP3 activates AKT which enhances ubiquitin ligase SCFskp2 that degrades the CDK2 inhibitor p27Kip1. Activated CDK2 triggers cell cycle progression and inactivates SMAD3 by phosphorylation. These pathways are negatively regulated by the PTEN phosphatase that degrades PIP3. During TCR activation CK2 phosphorylates PTEN with resulting decrease in its activities. When PD1 is engaged PTEN phosphatase activity is active dephosphorylating PIP3, and therefore CK2 expression and activities decrease. (C) Regulation of TCR surface expression by PD1 engagement. PD1 engagement promotes expression of E3 ubiquitin ligases of the CBL family, as shown. These ubiquitin ligases ubiquitylate TCR chains and associated kinases, such as ZAP-70 and PI3K, leading to TRC signaling termination and the removal of TCRs from the T cell surface.

Candidate Homo sapiens genes, from OCR of the figure and alias matching: CD28, ZAP70, PTEN, CDK2, SMAD3, ITCH
